Possible Homo sapiens genes, matched automatically to the figure's text: SHMT1, MTHFR, MTR, HEY, SHMT2

Caption: The folate cycle and related enzymes (gray circled). SHMT1, MTHFR, and MTR constitute a cytoplasmic cyclic pathway that is linked to methionine (Met) synthesis from homocysteine (Hcy) at the MTR reaction. Mitochondrial 5,10-methylenetetrahydrofolate (5,10-methyleneTHF) synthesized by SHMT2 contributes to cytoplasmic THF production via sequential MTHFD-mediated enzymatic reactions including provision of formate to the cytoplasm. AdoMet, AdoHcy, and DMG represent S-adenosylmethionine, S-adenosylhomocysteine, and dimethylglycine, respectively
Paper: Embryonic MTHFR contributes to blastocyst development. Hiroki Ishitani, et al. J Assist Reprod Genet. 2020 Aug;37(8):1807-1814. PMC7468012, F1
Pathway figure: Embryonic MTHFR contributes to blastocyst development
